MNXR179429: RXN-2206

Reaction: L-homomethionine (MNXM1371805) + O2 (MNXM735438) + NADPH (MNXM738702) = CO2 (MNXM13) + NADP(+) (MNXM5) + 4-Methylthiobutanaldoxime (MNXM722851)
Not balanced or not checked.
Compounds:
- L-homomethionine (MNXM1371805; chebi:50708), C6H13NO2S, charge 0, SMILES CSCCC[C@H](N)C(=O)O
- O2 (MNXM735438; chebi:15379), O2, charge 0, SMILES O=O
- NADPH (MNXM738702; chebi:57783), C21H26N7O17P3, charge -4, SMILES NC(=O)C1=CN([C@@H]2O[C@H](COP(=O)([O-])OP(=O)([O-])OC[C@H]3O[C@@H](N4C=NC5=C4N=CN=C5N)[C@H](OP(=O)([O-])[O-])[C@@H]3O)[C@@H](O)[C@H]2O)C=CC1
- CO2 (MNXM13; chebi:16526), CO2, charge 0, SMILES O=C=O
- NADP(+) (MNXM5; chebi:58349), C21H25N7O17P3, charge -3, SMILES NC(=O)C1=CC=C[N+]([C@@H]2O[C@H](COP(=O)([O-])OP(=O)([O-])OC[C@H]3O[C@@H](N4C=NC5=C4N=CN=C5N)[C@H](OP(=O)([O-])[O-])[C@@H]3O)[C@@H](O)[C@H]2O)=C1
- 4-Methylthiobutanaldoxime (MNXM722851; keggC:C17241), C5H11NOS, charge 0, SMILES CSCCC/C=N/O

The same reaction in each source database:
- ModelSEED rxn30807 (RXN-2206; reac_696): NADPH + O2 + Homomethionine = NADP + CO2 + 4-Methylthiobutanaldoxime
